10-cis-heptadecenoyl-CoA degradation (yeast)

Organisms with evidence: Saccharomyces cerevisiae
Source: MetaCyc

Reaction steps:
1. 10-cis-heptadecenoyl-CoA + 2 coenzyme A + 2 NAD+ + 2 H2O + 2 oxygen => 6-cis-tridecenoyl-CoA + 2 acetyl-CoA + 2 NADH + 2 hydrogen peroxide + 2 H+ (RXN-14770)
   no enzyme is linked to this step in the database
2. 6-cis-tridecenoyl-CoA + oxygen => 2-trans,6-cis-tridecadienoyl-CoA + hydrogen peroxide (EC 1.3.3.6; RXN-14771)
   enzyme: fatty-acyl coenzyme A oxidase [Saccharomyces cerevisiae], encoded by POX1 (YGL205W); located in peroxisome
3. 2-trans,6-cis-tridecadienoyl-CoA + H2O => (3R)-hydroxy, 6-cis-tridecenoyl-CoA (EC 4.2.1.119; RXN-14772)
   enzyme: trans--2-enoyl-CoA hydratase 2 [Saccharomyces cerevisiae], encoded by FOX2 (YKR009C)
4. (3R)-hydroxy, 6-cis-tridecenoyl-CoA + NAD+ => 6-cis, 3-oxo-tridecenoyl-CoA + NADH + H+ (EC 1.1.1.M19; RXN-14773)
   enzyme: 3-hydroxyacyl-CoA dehydrogenase [Saccharomyces cerevisiae], encoded by FOX2 (YKR009C)
5. 6-cis, 3-oxo-tridecenoyl-CoA + coenzyme A => 4-cis-undecenoyl-CoA + acetyl-CoA (EC 2.3.1.16; RXN-14774)
   enzyme: 3-ketoacyl-CoA thiolase [Saccharomyces cerevisiae], encoded by POT1 (YIL160C)
6. 4-cis-undecenoyl-CoA + oxygen => (2E,4Z)-undeca-2,4-dienoyl-CoA + hydrogen peroxide (EC 1.3.3.6; RXN-14775)
   enzyme: fatty acyl-CoA oxidase [Saccharomyces cerevisiae], encoded by POX1 (YGL205W); located in peroxisome
7. (2E,4Z)-undeca-2,4-dienoyl-CoA + NADPH + H+ => (3E)-undec-3-enoyl-CoA + NADP+ (EC 1.3.1.124; RXN-14776)
   enzyme: 2,4-dienoyl-CoA reductase [Saccharomyces cerevisiae], encoded by SPS19 (YNL202W)
8. (3E)-undec-3-enoyl-CoA <=> (2E)-undec-2-enoyl-CoA (EC 5.3.3.8; RXN-14777)
   enzyme: Δ3-Δ2-enoyl-CoA isomerase [Saccharomyces cerevisiae], encoded by ECI1 (YLR284C)
9. (2E)-undec-2-enoyl-CoA + H2O => (3R)-hydroxy-undecanoyl-CoA (EC 4.2.1.119; RXN-14778)
   enzyme: trans--2-enoyl-CoA hydratase 2 [Saccharomyces cerevisiae], encoded by FOX2 (YKR009C)
10. (3R)-hydroxy-undecanoyl-CoA + coenzyme A + NAD+ + H2O + oxygen => (3R)-hydroxynonanoyl-CoA + acetyl-CoA + NADH + hydrogen peroxide + H+ (RXN-14779)
   no enzyme is linked to this step in the database
11. (3R)-hydroxynonanoyl-CoA + coenzyme A + NAD+ + H2O + oxygen => 3-hydroxy-heptanoyl-CoA + acetyl-CoA + NADH + hydrogen peroxide + H+ (RXN-14780)
   no enzyme is linked to this step in the database
12. 3-hydroxy-heptanoyl-CoA + coenzyme A + NAD+ + H2O + oxygen => 3-hydroxypentanoyl-CoA + acetyl-CoA + NADH + hydrogen peroxide + H+ (RXN-14781)
   no enzyme is linked to this step in the database

Genes (5): POX1, FOX2, POT1, SPS19, ECI1

Identifier: PWY-7337
Pathway class: Fatty Acid Degradation
Linked pathways: 3-hydroxypentanoyl-CoA -> fatty acid beta-oxidation VII (yeast peroxisome) -> after 1 cycle of β-oxidation; 3-hydroxy-heptanoyl-CoA -> after 1 cycle of β-oxidation; (3R)-hydroxynonanoyl-CoA -> after 1 cycle of β-oxidation; 6-cis-tridecenoyl-CoA -> after 2 cycles of β-oxidation
Expected taxonomic range: Fungi
